# Luminal epithelial cells
Organism: Homo sapiens
Source: PanglaoDB, cell type

Members (48):
AGR2, ANKRD30A, ANPEP, ANXA1, AQP3, AQP5, AR, AREG, ATP2C2, ATP7B, BTG1, CD74, CD9, CDH1, CEBPD, CLDN4, DDR1, ESR1, FGFR2, FGFR4, FGG, HIF1A, HMGA1, KLK3, KRT18, KRT19, KRT23, KRT8, LCN2, LTF, MUC1, PGR, PIP, PROM1, PTH1R, RUNX1, SAA2, SERPINA1, SERPINB3, SERPINB4, SLC12A2, SLPI, STC2, SYTL2, TNFSF10, UXT, WFDC2, WNT5A